Regulon: ArgR regulon
Organism: Bifidobacterium breve DSM 20213
Source: RegPrecise 3
Regulator type: Transcription factor
Regulation mode: repressor (activator)
Size: 11 genes in 4 operons
Method: comparative genomics reconstruction; positions are relative to the first gene's start codon
Biological process: Arginine biosynthesis
Effector: Arginine
Regulator family: ArgR
Regulator locus tag: BIFBRE_00969
Regulog: ArgR - Bifidobacteriaceae

Regulated operons:
Operon artX-artY-artZ
  Sites: TTGTATATGTATGCAC at -87 (score 5.3); GTGTATAAATATGCTT at -67 (score 5.1)
  artX (BIFBRE_00755): Predicted arginine ABC transporter, substrate-binding protein
  artY (BIFBRE_00756): Predicted arginine ABC transporter, permease protein
  artZ (BIFBRE_00757): Predicted arginine ABC transporter, ATP-binding protein
Operon argG
  Sites: GTGCATAAATATACAA at -72 (score 5.6); CTGTATATACTTACAT at -52 (score 4.2)
  argG (BIFBRE_00970): Argininosuccinate synthase (EC 6.3.4.5)
Operon argH
  Site: TTGCGTATATATTCAA at -207 (score 4.7)
  argH (BIFBRE_00979): Argininosuccinate lyase (EC 4.3.2.1)
Operon argC-argJ-argB-argD-argF-argR
  Site: CTGTATAACTATGCAA at -66 (score 5.3)
  argC (BIFBRE_00964): N-acetyl-gamma-glutamyl-phosphate reductase (EC 1.2.1.38)
  argJ (BIFBRE_00965): Glutamate N-acetyltransferase (EC 2.3.1.35) / N-acetylglutamate synthase (EC 2.3.1.1)
  argB (BIFBRE_00966): Acetylglutamate kinase (EC 2.7.2.8)
  argD (BIFBRE_00967): Acetylornithine aminotransferase (EC 2.6.1.11) / N-succinyl-L,L-diaminopimelate aminotransferase (EC 2.6.1.17)
  argF (BIFBRE_00968): Ornithine carbamoyltransferase (EC 2.1.3.3)
  argR (BIFBRE_00969): Arginine metabolism transcriptional regulator ArgR, ArgR family
